Pathway: Biosynthesis of alkaloids derived from ornithine, lysine and nicotinic acid
KEGG reference pathway map01064
Class: Pathway map

[Compounds]
  Pyruvate (C00022)
  Acetyl-CoA (C00024)
  L-Glutamate (C00025)
  2-Oxoglutarate (C00026)
  Oxaloacetate (C00036)
  Succinate (C00042)
  L-Lysine (C00047)
  L-Aspartate (C00049)
  L-Arginine (C00062)
  L-Ornithine (C00077)
  L-Phenylalanine (C00079)
  D-Fructose 6-phosphate (C00085)
  Succinyl-CoA (C00091)
  D-Glyceraldehyde 3-phosphate (C00118)
  Fumarate (C00122)
  Putrescine (C00134)
  (S)-Malate (C00149)
  Citrate (C00158)
  3-Phospho-D-glycerate (C00197)
  Nicotinate (C00253)
  alpha-D-Glucose (C00267)
  Isocitrate (C00311)
  L-Isoleucine (C00407)
  L-Pipecolate (C00408)
  cis-Aconitate (C00417)
  (S)-2,3,4,5-Tetrahydropyridine-2-carboxylate (C00450)
  Benzoyl-CoA (C00512)
  alpha-D-Glucose 6-phosphate (C00668)
  Tropine (C00729)
  Nicotine (C00745)
  Tropinone (C00783)
  Cocaine (C01416)
  Tropate (C01456)
  Cadaverine (C01672)
  Scopolamine (C01851)
  L-Hyoscyamine (C02046)
  (E,E)-Piperoyl-CoA (C02611)
  Quinolinate (C03722)
  Piperine (C03882)
  L-2-Aminoadipate 6-semialdehyde (C04076)
  Phenyllactate (C05607)
  Senecionine (C06176)
  Retronecine (C06177)
  1-Methylpyrrolinium (C06178)
  Hygrine (C06179)
  Anabasine (C06180)
  Piperideine (C06181)
  Pelletierine (C06182)
  L-(+)-Anaferine (C06183)
  N-Methylpelletierine (C06184)
  Slaframine (C06185)
  sym-Homospermidine (C06366)
  Cuscohygrine (C06521)
  Lobeline (C07475)
  Anatabine (C10126)
  Lobelanine (C10157)
  (-)-Sedamine (C10171)
  Swainsonine (C10173)
  Cytisine (C10763)
  Lupanine (C10772)
  Lupinine (C10773)
  (-)-Sparteine (C10783)
  Littorine (C10860)
  Pseudopelletierine (C10865)
  (-)-Hygrine (C11359)
  Ecgonine methyl ester (C12448)
  1-Indolizidinone (C16697)

[Related pathways]
  Glycolysis / Gluconeogenesis (map00010)
  Citrate cycle (TCA cycle) (map00020)
  Nicotinate and nicotinamide metabolism (map00760)
  Tropane, piperidine and pyridine alkaloid biosynthesis (map00960)
  Local analgesics (map07015)
